Glycerol degradation via glycerol kinase pathway in Pseudomonas putida (strain ATCC 700007 / DSM 6899 / JCM 31910 / BCRC 17059 / LMG 24140 / F1)

Class: Polyol metabolism

Sub-pathway: sn-glycerol 3-phosphate from glycerol
Step 1 of 1: Glycerol kinase, gene glpK (Pput_1116), UniProt A5VZG7, EC 2.7.1.30
  glycerol + ATP = sn-glycerol 3-phosphate + ADP + H(+) [RHEA:21644]
  Regulation: Inhibited by fructose 1,6-bisphosphate (FBP).
  Function: Key enzyme in the regulation of glycerol uptake and metabolism. Catalyzes the phosphorylation of glycerol to yield sn-glycerol 3-phosphate.
  Evidence for the pathway: by sequence model
